5-acetyl-1,1,2,6-tetramethyl-3-isopropylindane
Homo sapiens, Comparative Toxicogenomics Database, MeSH C110695

Interactions in context:
- 5-acetyl-1,1,2,6-tetramethyl-3-isopropylindane binds to and results in decreased activity of AR protein (PMID 17762842)
- 5-acetyl-1,1,2,6-tetramethyl-3-isopropylindane binds to and results in increased activity of ESR1 protein (PMID 17762842)
